Plausible biosynthetic pathway and expression of unigenes involved in the biosynthesis of anthraquinones in O
Coupling Deep Transcriptome Analysis with Untargeted Metabolic Profiling in Ophiorrhiza pumila to Further the Understanding of the Biosynthesis of the Anti-Cancer Alkaloid Camptothecin and Anthraquinones. Mami Yamazaki, et al. Plant Cell Physiol. 2013 May;54(5):686-696. PMC3653139, F3

Plausible biosynthetic pathway and expression of unigenes involved in the biosynthesis of anthraquinones in O. pumila. The expression levels of unigenes encoding the enzymes of each step are shown. Separated proteins of MenD, MenH and MenC in bacteria are known to be fused to a single protein in Arabidopsis (). HR, hairy roots; CSC, cell suspension culture; MenF, menaquinone-specific isochorismate synthase; MenD, 2-succinyl-5-enolpyruvyl-6-hydroxy-3-cyclohexene-1-carboxylate synthase; MenH, 2-succinyl-6-hydroxy-2,4-cyclohexadiene-1-carboxylate synthase; MenC, o-succinylbenzoate synthase; MenE, o-succinylbenzoic acid-CoA ligase; MenB, naphthoate synthase; DXPS, 1-deoxy-d-xylulose-5-phosphate synthase; CLA, cloroplastos alterados; DXR, 1-deoxy-d-xylulose 5-phosphate reductoisomerase; ISPD, 2-C-methyl-d-erythritol 4-phosphate cytidylyltransferase; CDPMEK, 4-diphosphocytidyl-2-C-methyl-d-erythritol kinase; ISPF, 2-C-methyl-d-erythritol 2,4-cyclodiphosphate synthase; HDS, (E)-4-hydroxy-3-methylbut-2-enyl diphosphate synthase; HDR, 4-hydroxy-3-methylbut-2-enyl diphosphate reductase. The expression levels of unigenes are represented with a black–blue color code and FPKM values.
